Enzyme: NEK7
Species: Mus musculus
Database: iPTMnet
Note: the organism is that of the substrates

Substrates (phosphorylation sites) (1):
- Eml4 (echinoderm microtubule associated protein like 4): S146 (UniProt); PMID 21183079
